Overview of the recruitment and modification of PCNA and Pol D by RNF8 involving different DNA damage pathways
Identification of RNF8 as a Ubiquitin Ligase Involved in Targeting the p12 Subunit of DNA Polymerase δ for Degradation in Response to DNA Damage. Sufang Zhang, et al. J Biol Chem. 2013 Feb 1;288(5):2941-2950. PMC3561517, F8

Overview of the recruitment and modification of PCNA and Pol δ by RNF8 involving different DNA damage pathways. A, RNF8 involvement in the ubiquitination of PCNA. The left panel shows the basic scheme of the activation of TLS in response to UV damage in S phase cells where CPDs block replication fork progression. The current well established scheme in which Rad6-Rad18 triggers monoubiquitination of PCNA to initiate TLS by recruitment of Pol η is shown (, ). The right panel indicates the response to IR, which triggers the DDR, where RNF8 plays a key role in the assembly of the complex of DDR proteins (–, ). Shown here is the finding that RNF8 also ubiquitinates PCNA (). DSBs, double strand breaks. B, a proposed role for RNF8 in integrating the formation of Pol δ3 with PCNA ubiquitination. This diagram shows that RNF8 could act to generate Pol δ3 and ub-PCNA in response to UV to act in TLS as well as in NER and in response to IR to act in HR. The light blue arrows show the pathway for ubiquitination of PCNA, and the pink arrows show the generation of Pol δ3 via the degradation of p12. Implicit in this pathway is that the formation of monoubiquitination of PCNA leads to the recruitment of TLS polymerases.

Possible Homo sapiens genes, matched automatically to the figure's text: RNF8, PCNA, RAD18
